KCMF1: innate immunity interactions
Curated in InnateDB. Organism: Homo sapiens.

YWHAZ interacts with KCMF1 (physical association). two hybrid, PMID 23840115